Type: protein
Organism: Homo sapiens

Targets:
- [this protein] up-regulates the activity of RIN1 by binding. PMID 10545207
- [this protein] up-regulates the activity of RIT1 by binding. PMID 10545207

Regulator: RALGDS
Identifier: Q12967
Protein name: Ral guanine nucleotide dissociation stimulator